Organism: Mus musculus

Receptors in cell-cell communication lists:
- Cntn1 (Contactin-1): listed by Baccin 2020, Cain 2020, CellTalkDB, ConnectomeDB2025, LIANA mouse consensus, NicheNet v1, OmniPath ligrecextra, Skelly 2018; inferred from the human pair; predicted; membrane ligand; curators' verdict: not expressed; PMID 27871938, 12139915
- Nrcam (Neuronal cell adhesion molecule): listed by Cain 2020, ConnectomeDB2025, LIANA mouse consensus, NicheNet v1, OmniPath ligrecextra, Skelly 2018; inferred from the human pair; predicted; PMID 12139915, 1720120, 8641271
- Nrp1 (Neuropilin-1): listed by Cain 2020, CellTalkDB, ConnectomeDB2025, LIANA mouse consensus, OmniPath ligrecextra, Skelly 2018; inferred from the human pair; PMID 22836270
- Cntnap2 (Contactin-associated protein-like 2): listed by Baccin 2020, Cain 2020, ConnectomeDB2025, NicheNet v1, Skelly 2018; inferred from the human pair; membrane ligand; curators' verdict: not expressed; PMID 27621318, 12975355
- [this ligand] (Contactin-2): listed by CellChatDB v2, ConnectomeDB2025, NicheNet v1; CNTN signalling; cell-cell contact; KEGG: mmu04514; inferred from the human pair; PMID 12139915
- L1cam (Neural cell adhesion molecule L1): listed by CellChatDB v2, NicheNet v1; CNTN signalling; cell-cell contact; KEGG: mmu04514
- Ncam1 (Neural cell adhesion molecule 1): listed by ConnectomeDB2025, NicheNet v1; inferred from the human pair; predicted; PMID 12139915
- A0A0G2JE70: listed by OmniPath ligrecextra; PMID 12975355, 27621318, 28533267
- B7ZCD3: listed by OmniPath ligrecextra; PMID 12139915, 9837910
- [this ligand]+Cntnap2: listed by CellChatDB v2; CNTN signalling; cell-cell contact; KEGG: mmu04514
- Egfr (Epidermal growth factor receptor): listed by NicheNet v1; predicted

Ligand: Cntn2
Protein name: Contactin-2